Kinetic measurements of one enzymatic reaction
Homo sapiens: phenylethanolamine N-methyltransferase (EC 2.1.1.28), PNMT (P11086). Source: Mode of binding of methyl acceptor substrates to the adrenaline-synthesizing enzyme phenylethanolamine N-methyltransferase: implications for catalysis (PMID 16363801).
  forward direction; rate law Sequential; recombinant; 30 °C; Km(cis-(1R,2S)-2-Amino-1-tetralol) 5.3e-06 ± 8e-07 M, kcat 0.004833 ± 0.0003333 s^-1, kcat/Km(cis-(1R,2S)-2-Amino-1-tetralol) 916.7 M^-1 s^-1

Reaction: S-Adenosyl-L-methionine + cis-(1R,2S)-2-Amino-1-tetralol <-> S-Adenosyl-L-homocysteine + (1R,2S)-2-(Methylamino)-1,2,3,4-tetrahydronaphthalen-1-ol (SABIO-RK)